EC 1.17.1.4: xanthine dehydrogenase (BRENDA) (part 2 of 9)
Reaction: xanthine + NAD+ + H2O = Urate + NADH + H+
Cloning in Rhodobacter capsulatus: C-terminally His6-tagged wild-type and mutant XDHs expression in Escherichia coli strain TP1000 [Schumann 2008]; expression of wild-type and mutant enzymes [BRENDA reference 704636]; recombinant expression in Escherichia coli [Cao 2011]; expressed in Escherichia coli [Kalimuthu 2012]; recombinant expression of His-tagged enzyme in Escherichia coli strain TP1000 [Sarauli 2016]; genes xdhA-C, development of a method that translates active Rhodobacter capsulatus (alphabetagamma)2 XDH by directly expressing the iron-sulfur domain, the flavin adenine dinucleotide domain and the sulfurated molybdenum domain as three separate proteins in Escherichia coli, recombinant expression of wild-type enzyme and mutant enzymes, i.e. an (alphabetagamma)2 heterohexameric enzyme and two (alphabetagamma)2 XDH variants, in Escherichia coli [Wang 2017a]; gene xdh, sequence comparisons and phylogenetic analysis, recombinant expression in Escherichia coli [Wang 2016]; gene Xdh, recombinant expression in Escherichia coli strain BL21(DE3), co-overexpression with three global regulators from Escherichia coli, IscS, TusA and NarJ and two Escherichia coli as well as two Rhodobacter capsulatus chaperone proteins, i.e. DsbA and DsbB, and NifS and XdhC (UniProt ID Q9X7K2), respectively, to aid the formation and ordered assembly of three redox center cofactors of Rhodobacter capsulatus XDH in Escherichia coli [Wang 2017b]; gene XDH1, recombinant expression of His-tagged wild-type and mutant enzymes in Escherichia coli [Hall 2014]
Purification in Rhodobacter capsulatus: to homogeneity, affinity chromatography [Aretz 1981]; recombinant His-tagged wild-type and mutant XDHs from Escherichia coli strain TP1000 by nickel affinity and anion exchange chromatography, followed by ultrafiltration and gel filtration [Schumann 2008]; recombinant wild-type and mutant enzymes with or without molybdenum cofactor by nickel affinity and anion exchange chromatography, followed by gel filtration [BRENDA reference 704636]; recombinant His-tagged enzyme from Escherichia coli strain TP1000 by nickel affinity and anion exchange chromatography, followed by gel filtration [Sarauli 2016]; purification of native XDH [Wang 2016]; recombinant His-tagged wild-type and mutant enzymes from Escherichia coli by nickel affinity and anion exchange chromatography, followed by gel filtration [Hall 2014]
Application in Rhodobacter capsulatus: environmental protection (XDHs can find applications in environmental degradation of pollutants like aldehydes and industrial application in nucleoside drugs like ribavirin) [Wang 2016]
Names used in Rhodobacter capsulatus: xanthine oxidoreductase [Nishino 2008]; XDH [Nishino 2008, Schumann 2008, BRENDA reference 704636, Kalimuthu 2012, Sarauli 2016, Wang 2016, Wang 2017b, Reschke 2017]; XOR [Nishino 2008]; xanthine dehydrogenase [Kalimuthu 2012]; XdhC [Wang 2017b]; XDH1 [Hall 2014]

Protein in Bos taurus: studied in [Eger 2000, Enroth 2000, Ichimori 1999, Waud 1976b, Hunt 1992, Yen 1967, Nakamura 1982, Leimkuhler 2003, Benboubetra 2004, Godber 2005, Silanikove 2007, Okamoto 2008a, Tsujii 2008, Okamoto 2008b, Nishino 2008, Okamoto 2010, Wang 2016]; XDH (P80457) [Okamoto 2003, Okamoto 2004, Ishikita 2012]
Reaction and mechanism in Bos taurus: xanthine + NAD+ + H2O = urate + NADH + H+ catalytically labile Mo-OH oxygen forms a bond with a carbon atom of substrate, the Mo=S group of the oxidized enzyme becomes protonated to afford Mo-SH on reduction of the molybdenum center [Okamoto 2004]; xanthine + NAD+ + H2O = urate + NADH + H+ (reaction mechanism of XOR and binding modes of the substrate xanthine, overview. The oxidative hydroxylation of purine substrates takes place at the molybdenum center. Reducing equivalents introduced there are then transferred via two [2Fe-2S] centers to the FAD cofactor where reduction of the physiological electron acceptors occurs, NAD+ in the case of the dehydrogenase form, XDH, or O2 in the oxidase form, XO, of the enzyme occur) [Okamoto 2010]
Natural substrates and products in Bos taurus: hypoxanthine + NAD+ + H2O -> xanthine + NADH + H+ [Eger 2000, Enroth 2000, Nishino 2008]; xanthine + NAD+ + H2O -> urate + NADH [Eger 2000, Enroth 2000, Yen 1967]; xanthine + NAD+ + H2O -> urate + NADH (NAD+-dependent dehydrogenase type D) [Ichimori 1999, Waud 1976b]; xanthine + O2 + H2O -> urate + O2- + 2 H+ [Ichimori 1999, Waud 1976b]; xanthine + NAD+ + H2O -> urate + NADH (xanthine dehydrogenase form has distinct xanthine/oxygen activity, 35-42% of electrons transferred to O2 to form O2-) [Hunt 1992]; xanthine + O2 + H2O -> urate + O2- + 2 H+ (xanthine oxidase form transfers 22% electrons to oxygen to form superoxide) [Hunt 1992]; 2-amino-4-hydroxy-pterin + NAD+ + H2O -> isoxanthopterin + NADH (i.e. pterin) [Yen 1967]; xanthine + NAD+ + H2O -> urate + NADH (conversion of dehydrogenase to oxidase type due to oxidation of sulfhydryl groups by molecular oxygen, dehydrogenase activity recovered by treatment with dithiothreitol) [Nakamura 1982]; xanthine oxidoreductase plays a physiological role in milk equal in importance to its catalytic function as an enzyme [Godber 2005]; xanthine dehydrogenase, XDH, can be converted to xanthine oxidase, XO, by a highly sophisticated mechanism, overview. The transition seems to involve a thermodynamic equilibrium between XDH and XO, disulfide bond formation or proteolysis can then lock the enzyme in the XO form. XDH and XO forms are in a thermodynamic equilibrium with a relatively low energy barrier between the two forms [Nishino 2008]; xanthine + NAD+ + H2O -> urate + NADH + H+ [Nishino 2008, Wang 2016]; hypoxanthine + 2 NAD+ + 2 H2O -> urate + 2 NADH + 2 H+ [Okamoto 2010]; xanthine + NAD+ + H2O -> urate + NADH + H+ (catalytically relevant binding mode of the substrate xanthine, overview) [Okamoto 2010]
Substrates and products in Bos taurus: xanthine + 2,6-dichlorophenolindophenol + H2O -> urate + ? [Waud 1976b, Hunt 1992]; 2-amino-4-hydroxypterin + NAD+ + H2O -> isoxanthopterin + NADH (i.e. pterin) [Yen 1967]; xanthine + p-benzoquinone + H2O -> p-benzosemiquinone + urate (electron acceptor p-benzoquinone for both dehydrogenase and oxidase types) [Nakamura 1982]; xanthine + p-benzoquinone + H2O -> hypoxanthine + hydroquinone + ? (electron donor only for oxidase type) [Nakamura 1982]; acetaldehyde + 2,6-dichloroindophenol + H2O -> ? (1.2% of activity with xanthine) [Leimkuhler 2003]; glyceraldehyde + 2,6-dichloroindophenol + H2O -> ? (12.1% of activity with xanthine) [Leimkuhler 2003]; hypoxanthine + NAD+ + H+ + O2- + H2O -> xanthine + NADH + H2O2 (12.4% of activity with xanthine) [Leimkuhler 2003]; pterin + 2,6-dichloroindophenol + H2O -> ? (22.7% of activity with xanthine) [Leimkuhler 2003]; purine + 2,6-dichloroindophenol + H2O -> ? (18.7% of activity with xanthine) [Leimkuhler 2003]; xanthine + NAD+ + H2O -> urate + NADH [Leimkuhler 2003, Benboubetra 2004]; conversion of xanthine oxidoreductase from dehydrogenase to oxidase form occurs in the presence of guanidine-HCl or urea. Both forms are in a thermodynamic equilibrium that can be shifted by disruption of the stabilizing amino acid cluster with a denaturant [Tsujii 2008]; The enzyme catalyzes the oxidation of purines, pterin and aldehydes with NAD+ or NADP+ as electron acceptor, and in some species can be transformed to xanthine oxidase (EC 1.17.3.2, XOD) capable of utilizing oxygen as the electron acceptor [Wang 2016]
Cofactors in Bos taurus: FAD (one FAD per subunit, central 40 kDa FAD-domain) [Eger 2000, Enroth 2000]; one molybdopterin-cofactor, two Fe2-S2-cluster, one FAD per subunit [Eger 2000]; NAD+ [Eger 2000, Enroth 2000, Ichimori 1999, Waud 1976b, Hunt 1992, Yen 1967, Nakamura 1982, Nishino 2008, Okamoto 2010, Wang 2016]; FAD [Ichimori 1999, Waud 1976b, Nishino 2008, Okamoto 2010]; FAD (deflavo-enzyme completely loses xanthine/NAD+ activity, no loss of xanthine/2,6-dichorophenolindophenol activity, xanthine dehydrogenase form stabilizes the neutral form of flavin, xanthine oxidase form does not) [Hunt 1992]; NADH (reduces xanthine oxidase to reductase activity) [Nakamura 1982]; FAD (1 mol per mol of subunit) [Godber 2005]; molybdopterin (0.62 molecules per subunit) [Godber 2005]; molybdopterin (in the crystal structure of reduced enzyme in complex with oxipurinol at 2.0 A resolution, electron density is observed between the N2 nitrogen atom of oxipurinol and the molybdenum atom of the molybdopterin cofactor) [Okamoto 2008b]; molybdenum cofactor (structure-function analysis, mechanism, overview) [Nishino 2008]; molybdenum cofactor (cofactor geometry, overview) [Okamoto 2010]; cofactor conformation, binding structure analysis and mechanism, overview [Okamoto 2010]; NADH (crystal structures of the NAD(H) complexes of XDH reveal that, given the proper oxidation states, the nicotinamide rings of the dinucleotides locate at van der Waals distance to the flavin ring) [Ishikita 2012]; FAD (a molybdenum-containing flavoprotein) [Wang 2016]; molybdenum cofactor (a molybdenum-containing flavoprotein) [Wang 2016]; cofactor domain amino acid sequence comparisons, overview. XDH consists of 3 redox center domains, XDH consists of 3 redox center domains, one of which contains 2 distinct iron-sulfur clusters ([2Fe-2S]), another that includes a flavin adenine dinucleotide (FAD), and a third that incorporates a sulfurated molybdenum cofactor (Moco). The [2Fe-2S] domain is more conserved than the Moco domain, and the FAD domain is the least conserved one between different species [Wang 2016]; [2Fe-2S]-center (XDH consists of 3 redox center domains, one of which contains 2 distinct iron-sulfur clusters ([2Fe-2S])) [Wang 2016]
Metals and ions in Bos taurus: Iron-sulfur-center (2 Fe2-S2-clusters, located at the N-terminal 20 kDa domain) [Eger 2000, Enroth 2000]; molybdenum-center (C-terminal 85 kDa molybdopterin-binding domain) [Eger 2000, Enroth 2000]; Iron-sulfur-center (2 Fe2-S2-clusters) [Ichimori 1999, Hunt 1992]; molybdenum-center [Ichimori 1999]; Molybdenum (0.61 atoms per subunit) [Godber 2005]; Molybdenum [Okamoto 2008a]; Iron (two [2Fe-2S] centers) [Okamoto 2010]; Molybdenum (XOR is a molybdenum-containing enzyme, cofactor geometry, overview) [Okamoto 2010]; Fe2+ (in the [2Fe-2S] center) [Wang 2016]; Molybdenum (a molybdenum-containing flavoprotein) [Wang 2016]
Activators (+) in Bos taurus: thiol active compounds (reversible conversion of xanthine dehydrogenase to xanthine oxidase by modification of C535 and C992 and formation of a disulfide bond, that induces a conformational change) [Enroth 2000]; DTT (recovery from oxidase to dehydrogenase type) [Waud 1976b, Hunt 1992, Nakamura 1982]; 4,4'-dithiodipyridine (reverses conversion of dehydrogenase to oxidase form) [Hunt 1992]
Inhibitors (-) in Bos taurus: NO (dose-dependent inhibition of xanthine dehydrogenase and oxidase activity, reaction with an essential sulfur in the molybdenum center, that damages the molybdopterin) [Ichimori 1999]; GSH (45% of the oxidase activity converted to dehydrogenase activity at 10 mM) [Hunt 1992]; GSSG (75% of the dehydrogenase activity converted to oxidase activity at 0.5 mM) [Hunt 1992]; NADH (partial reduction of dehydrogenase activity under anaeroboic conditions, oxidase activity more slowly reduced) [Hunt 1992]; 2-amino-4-hydroxypteridine-6-carboxyaldehyde (competitive inhibition of 2-amino-4-hydoxy-pterine oxidation, Ki: 0.000016 mM) [Yen 1967]; 8-Azaguanine (competitive inhibition of 2-amino-4-hydroxypterine oxidation, Ki: 0.0012 mM) [Yen 1967]; ammeline (competitive inhibition of 2-amino-4-hydroxy-pterine oxidation, Ki: 0.016 mM) [Yen 1967]; 2-(3-cyano-4-isobutoxyphenyl)-4-methyl-5-thiazolecarboxylic acid i.e. TEI-6720, mixed type inhibitor, binds very tightly to active and inactive desulfo-form of enzyme [Okamoto 2003]; 4-(5-pyridin-4-yl-1H-1,2,4-triazol-3-yl)pyridine-2-carbonitrile i.e. FYX-051, strong, in absence of xanthine slow hydroxylation of inhibitor [Okamoto 2004]; allopurinol (mechanism-based inhibitor. Allopurinol is oxidized by xanthine oxidoreductase itself to oxypurinol which forms a covalent bond with the reduced molybdenium atom) [Okamoto 2008a]; febuxostat (structure-based inhibitor, forms numerous hydrogen bonds, slat bridges, and hydrophobic interactions with amino acids in the active site and nearly completely fills the narrow channel leading to the molydbenum center of the enzyme) [Okamoto 2008a]; FYX-051 (inhibitor has features of both a mechanism-based and a structure-based inhibitor. It is a slow substrate and forms a stable reaction intermediate with the molybdenum atom in the enzyme) [Okamoto 2008a]; Guanidine-HCl (conversion of xanthine oxidoreductase from dehydrogenase to oxidase form occurs in the presence of guanidine-HCl or urea. Both forms are in a thermodynamic equilibrium that can be shifted by disruption of the stabilizing amino acid cluster with a denaturant. Above 3 M gunandine-HCl, even xanthine oxidase activity decreases drastically, but the xanthine oxidase form treated with 1.5 M can be completely reconverted into xanthine dehydrogenase by dialysis) [Tsujii 2008]; Urea (conversion of xanthine oxidoreductase from dehydrogenase to oxidase form occurs in the presence of guanidine-HCl or urea. Both forms are in a thermodynamic equilibrium that can be shifted by disruption of the stabilizing amino acid cluster with a denaturant) [Tsujii 2008]
Inhibitors (-) in Bos taurus: Oxipurinol (crystal structure of reduced enzyme in complex with oxipurinol at 2.0 A resolution. Electron density is observed between the N2 nitrogen atom of oxipurinol and the molybdenum atom of the molybdopterin cofactor. Oxipurinol forms hydrogen bonds with residues E802, R880, and E1261) [Okamoto 2008b]
KM in Bos taurus: 0.0003 mM for xanthine (electron acceptor: NAD+) [Hunt 1992]; 0.0067 mM for NAD+ (electron donor: xanthine) [Hunt 1992]; 0.012 mM for xanthine (electron acceptor: oxygen) [Hunt 1992]; 0.001 mM for 2-amino-4-hydroxypterin [Yen 1967]; 0.00215 mM for xanthine (pH 7.2, 25°C) [Benboubetra 2004]; 0.00274 mM for NAD+ (pH 7.2, 25°C) [Benboubetra 2004]
kcat in Bos taurus: 6.33 s-1 for xanthine (electron acceptor: NAD+) [Hunt 1992]; 15 s-1 for xanthine (electron acceptor: oxygen) [Hunt 1992]
Specific activity in Bos taurus: 0.16 µmol/min/mg (xanthine oxidase activity) [Hunt 1992]; 1.56 µmol/min/mg (xanthine dehydrogenase activity) [Hunt 1992]; 0.25 µmol/min/mg (substrate NAD+, pH 7.2, 25°C) [Benboubetra 2004]; 1.83 µmol/min/mg (substrate xanthine, pH 7.2, 25°C) [Benboubetra 2004]; 1.8 µmol/min/mg (purified native enzyme, pH and temperature not specified in the publication) [Wang 2016]
Function in Bos taurus: physiological function (xanthine oxidoreductase catalyzes the oxidation of hypoxanthine to xanthine or xanthine to uric acid in the metabolic pathway of purine degradation) [Nishino 2008]; XOR can adopt its XOR xanthine oxidoreductase form EC 1.17.3.2, and its xanthine dehydrogenase form, XDH, EC 1.17.1.4 [Okamoto 2010]; evolution (XDHs are widely distributed in all eukarya, bacteria and archaea domains, phylogenetic analysis) [Wang 2016]; Glu802 binds the substrate and stabilizes the transition state, Glu1261 is the catalytic base, Arg880 and Thr1010 bind the substrate and decrease the reaction activation energy, Phe914 and Phe1009 orientate the substrate via pi-pi stacking, Val1011 is the key residue channeling the substrate, and Gln758 is responsible for releasing the product. There is an obvious variation of key residues channeling the substrate and binding pocket, which affect the substrate entry and product release, resulting in different catalytic activity and enzymatic properties. Surprisingly, the 2 pairs of cysteines, C535 and C992, and C1316 and C1324 numbering in bovine XDH, which are proposed to control the reversible post-translational conversion from XDH to XOD, EC 1.17.3.2, by forming 2 cysteine disulfide bonds, are totally absent in other XDHs. Bovine milk XDH can be converted reversibly into active XOD form by forming disulfide bond or irreversibly by limited proteolysis, overview [Wang 2016]; physiological function (XDHs play significant roles in various cellular processes, including purine catabolism and production of reactive oxygen species (ROS) and nitric oxide (NO) in both physiological and pathological contexts) [Wang 2016]
Localisation in Bos taurus: lipid droplet (fat-globule, milk) [Nakamura 1982]; membrane (milk phospholipid membrane, mixture of xanthine oxidase and xanthine dehydrogenase, with a clear predominance of xanthine dehydrogenase) [Silanikove 2007]; extracellular [Nishino 2008, Wang 2016]
Source tissue in Bos taurus: milk [Eger 2000, Enroth 2000, Ichimori 1999, Waud 1976b, Hunt 1992, Yen 1967, Okamoto 2003, Leimkuhler 2003, Benboubetra 2004, Okamoto 2004, Godber 2005, Tsujii 2008, Okamoto 2008b, Nishino 2008, Okamoto 2010, Wang 2016]; milk (only oxidase type in stored milk, 94% NAD+-dependent dehydrogenase type in fresh milk) [Nakamura 1982]; milk (xanthine oxidoreductase associated with milk phospholipid membranes was found to be distributed among an intra-membranous pool in which it takes the form of a mixture of xanthine oxidase and xanthine dehydrogenase, with a clear predominance of xanthine dehydrogenase, and a free pool of xanthine oxidase, of which 33% is found in the outer surface of milk fat globule membrane, 20.5% in the outer surface of whey membrane particles, and the remaining 46.7% in apparent solution. The inner-membrane xanthine oxidoreductase may play a nonenzymatic role in fat secretion, whereas extramembranous xanthine oxidase is freely available for a role in the innate gland immune system and may affect milk quality) [Silanikove 2007]
Subunits in Bos taurus: dimer (2 * 145000, data from crystallization) [Eger 2000, Enroth 2000]; x * 148300, MALDI-TOF [Godber 2005]; structural comparison of xanthine dehydrogenase and xanthine oxidase, EC 1.17.3.2, overview [Nishino 2008]; dimer (crystal structure) [Ishikita 2012]; homodimer (2 * 145000, the enzyme exists as (alpha)2 form) [Wang 2016]
Molecular weight in Bos taurus: 145000 Da (2 * 145000, data from crystallization) [Eger 2000, Enroth 2000]; 290000 Da [Eger 2000, Enroth 2000, Wang 2016]; 148300 Da (x * 148300, MALDI-TOF) [Godber 2005]
pH optimum in Bos taurus: 8.5 [Wang 2016]
Temperature optimum in Bos taurus: 25-35 °C [Wang 2016]
pH stability in Bos taurus: 7.5 (stable at 4°C, one day, absence of DTT) [Hunt 1992]; 8.5 (4°C, absence of DTT, marked decrease of activity within hours) [Hunt 1992]
Thermal stability in Bos taurus: 2 °C (dehydrogenase type stable under anaerobic conditions) [Nakamura 1982]; 38 °C (dehydrogenase type unstable, change to oxidase type inhibited under anaerobic conditions) [Nakamura 1982]
Stability in Bos taurus: conversion of xanthine oxidoreductase from dehydrogenase to oxidase form occurs in the presence of guanidine-HCl or urea. Both forms are in a thermodynamic equilibrium that can be shifted by disruption of the stabilizing amino acid cluster with a denaturant [Tsujii 2008]
Storage in Bos taurus: -70°C, 0.1 M sodium diphosphate, 0.3 mM EDTA, pH 7.5, 1 mM salicylate, 2.5 mM DTT, 3 months [Hunt 1992]
Oxidation stability in Bos taurus: conversion of dehydrogenase to oxidase type under aerobic conditions [Nakamura 1982]
Crystal structure in Bos taurus: batch method, 2.5 and 3.3 A resolution for irreversible proteolytically cleaved xanthine oxidase form, 2.1 A resolution for dehydrogenase form [Eger 2000]; 2.1 A resolution for both xanthine oxidase and dehydrogenase forms, irreversible pancreatin cleaved xanthine oxidase form results in blocking access of substrate NAD+ to the FAD cofactor [Enroth 2000]; in complex with TEI-6720 [Okamoto 2003]; in complex with inhibitor FYX051, which is slowly hydroxylated by the enzyme [Okamoto 2004]; in complex with inhibotrs allopurinol, febuxostat, and FYX-051 [Okamoto 2008a]; reduced enzyme in complex with oxipurinol at 2.0 A resolution. Electron density is observed between the N2 nitrogen atom of oxipurinol and the molybdenum atom of the molybdopterin cofactor. Oxipurinol forms hydrogen bonds with residues E802, R880, and E1261 [Okamoto 2008b]; highly active bovine XOR in its XDH form is soaked in a large excess of NADH under strictly anaerobic conditions in order to reduce both FAD cofactor and iron sulfur centers and to block any electron transfer from the Mo center. The Mo ions in the crystal are fully reduced by soaking in 4 mM titanium citrate solution followed by 0.25 mM urate, crystal structure determination and analysis, superimposition, modelling [Okamoto 2010]; high-resolution crystal structure of XDH at 1.65 A resolution confirms the overall fold of the dimeric protein, the location of the cofactors and the mobile stretches of the polypeptide chain. Crystal structures of the NAD(H) complexes of XDH reveal that, given the proper oxidation states, the nicotinamide rings of the dinucleotides locate at van der Waals distance to the flavin ring [Ishikita 2012]; crystal structure determination [Wang 2016]
Cloning in Bos taurus: gene xdh, sequence comparisons and phylogenetic analysis [Wang 2016]
Purification in Bos taurus: to homogeneity, presence of DTT required for purification of the dehydrogenase form [Hunt 1992]; to homogeneity, 2 types: dehydrogenase type, chromatography techniques, oxidase type: affinity chromatography [Nakamura 1982]; highly active bovine XOR in its XDH form is prepared by folate affinity chromatography [Okamoto 2010]
Renaturation in Bos taurus: conversion of xanthine oxidoreductase from dehydrogenase to oxidase form occurs in the presence of guanidine-HCl or urea. Both forms are in a thermodynamic equilibrium that can be shifted by disruption of the stabilizing amino acid cluster with a denaturant. Above 3 M guandine-HCl, even xanthine oxidase activity decreases drastically, but the xanthine oxidase form treated with 1.5 M can be completely reconverted into xanthine dehydrogenase by dialysis [Tsujii 2008]
Application in Bos taurus: nutrition (xanthine oxidoreductase associated with milk phospholipid membranes is found to be distributed among an intra-membranous pool in which it takes the form of a mixture of xanthine oxidase and xanthine dehydrogenase, with a clear predominance of xanthine dehydrogenase, and a free pool of xanthine oxidase, of which 33% is found in the outer surface of milk fat globule membrane, 20.5% in the outer surface of whey membrane particles, and the remaining 46.7% in apparent solution. The inner-membrane xanthine oxidoreductase may play a nonenzymatic role in fat secretion, whereas extramembranous xanthine oxidase is freely available for a role in the innate gland immune system and may affect milk quality) [Silanikove 2007]; environmental protection (XDHs can find applications in environmental degradation of pollutants like aldehydes and industrial application in nucleoside drugs like ribavirin) [Wang 2016]
Names used in Bos taurus: xanthine oxidoreductase [Nishino 2008]; XDH [Nishino 2008, Okamoto 2010, Ishikita 2012, Wang 2016]; XOR [Nishino 2008, Okamoto 2010]; XOR can adopt its XOR xanthine oxidoreductase form EC 1.17.3.2, and its xanthine dehydrogenase form, XDH, EC 1.17.1.4 [Okamoto 2010]; xanthine dehydrogenase [Ishikita 2012]

References:
[Eger 2000] Eger, B.T.; Okamoto, K.; Enroth, C.; Sato, M.; Nishino, T.; Pai, E.F.; Nishino, T. Purification, crystallization and preliminary X-ray diffraction studies of xanthine dehydrogenase and xanthine oxidase isolated from bovine milk (2000), Acta Crystallogr. Sect. D, 56, 1656-1658.
[Enroth 2000] Enroth, C.; Eger, B.T.; Okamoto, K.; Nishino, T.; Nishino, T.; Pai, E.F. Crystal structures of bovine milk xanthine dehydrogenase and xanthine oxidase: Structure-based mechanism of conversion (2000), Proc. Natl. Acad. Sci. USA, 97, 10723-10728.
[Ichimori 1999] Ichimori, K.; Fukahori, M.; Nakazawa, H.; Okamoto, K.; Nishino, T. Inhibition of xanthine oxidase and xanthine dehydrogenase by nitric oxid (1999), J. Biol. Chem., 274, 7763-7768.
[Waud 1976b] Waud, W.R.; Rajagopalan, K.V. The mechanism of conversion of rat liver xanthine dehydrogenase from an NAD+-dependent form (type D) to an O2-dependent form (type O) (1976), Arch. Biochem. Biophys., 172, 365-379.
[Hunt 1992] Hunt, J.; Massey, V. Purification and properties of milk xanthine dehydrogenase (1992), J. Biol. Chem., 267, 21479-21485.
[Yen 1967] Yen, T.T.T.; Glassman, E. Electrophoretic variants of xanthine dehydrogenase in Drosophila melanogaster: II. Enzyme kinetics (1967), Biochim. Biophys. Acta, 146, 35-44.
[Aretz 1981] Aretz, W.; Kaspari, H.; Klemme, J.H. Molecular and kinetic characterization of xanthine dehydrogenase from the phototrophic bacterium Rodopseudomonas capsulata (1981), Z. Naturforsch. C, 36, 933-941.
[Nakamura 1982] Nakamura, M.; Yamazaki, I. Preparation of bovine milk xanthine oxidase as a dehydrogenase form (1982), J. Biochem., 92, 1279-1286.
[Okamoto 2003] Okamoto, K.; Eger, B.T.; Nishino, T.; Kondo, S.; Pai, E.F. An extremely potent inhibitor of xanthine oxidoreductase. Crystal structure of the enzyme-inhibitor complex and mechanism of inhibition (2003), J. Biol. Chem., 278, 1848-1855.
[Leimkuhler 2003] Leimkuhler, S.; Hodson, R.; George, G.N.; Rajagopalan, K.V. Recombinant Rhodobacter capsulatus xanthine dehydrogenase, a useful model system for the characterization of protein variants leading to xanthinuria I in humans (2003), J. Biol. Chem., 278, 20802-20811.
[Benboubetra 2004] Benboubetra, M.; Baghiani, A.; Atmani, D.; Harrison, R. Physicochemical and kinetic properties of purified sheep's milk xanthine oxidoreductase (2004), J. Dairy Sci., 87, 1580-1584.
[Okamoto 2004] Okamoto, K.; Matsumoto, K.; Hille, R.; Eger, B.T.; Pai, E.F.; Nishino, T. The crystal structure of xanthine oxidoreductase during catalysis: implications for reaction mechanism and enzyme inhibition (2004), Proc. Natl. Acad. Sci. USA, 101, 7931-7936.
[Godber 2005] Godber, B.L.; Schwarz, G.; Mendel, R.R.; Lowe, D.J.; Bray, R.C.; Eisenthal, R.; Harrison, R. Molecular characterization of human xanthine oxidoreductase: the enzyme is grossly deficient in molybdenum and substantially deficient in iron-sulphur centres (2005), Biochem. J., 388, 501-508.
[Silanikove 2007] Silanikove, N.; Shapiro, F. Distribution of xanthine oxidase and xanthine dehydrogenase activity in bovine milk: Physiological and technological implications (2007), Int. Dairy J., 17, 1188-1194.
[Okamoto 2008a] Okamoto, K.; Nishino, T. Crystal structures of mammalian xanthine oxidoreductase bound with various inhibitors: allopurinol, febuxostat, and FYX-051 (2008), J. Nippon Med. Sch., 75, 2-3.
[Tsujii 2008] Tsujii, A.; Nishino, T. Mechanism of transition from xanthine dehydrogenase to xanthine oxidase: Effect of guanidine-HCl or urea on the activity (2008), Nucleosides Nucleotides Nucleic Acids, 27, 881-887.
[Okamoto 2008b] Okamoto, K.; Eger, B.T.; Nishino, T.; Pai, E.F.; Nishino, T. Mechanism of inhibition of xanthine oxidoreductase by allopurinol: crystal structure of reduced bovine milk xanthine oxidoreductase bound with oxipurinol (2008), Nucleosides Nucleotides Nucleic Acids, 27, 888-893.
[Nishino 2008] Nishino, T.; Okamoto, K.; Eger, B.T.; Pai, E.F.; Nishino, T. Mammalian xanthine oxidoreductase - mechanism of transition from xanthine dehydrogenase to xanthine oxidase (2008), FEBS J., 275, 3278-3289.
[Schumann 2008] Schumann, S.; Saggu, M.; Moeller, N.; Anker, S.D.; Lendzian, F.; Hildebrandt, P.; Leimkuehler, S. The mechanism of assembly and cofactor insertion into Rhodobacter capsulatus xanthine dehydrogenase (2008), J. Biol. Chem., 283, 16602-16611.
[BRENDA reference 704636] BRENDA reference 704636 
[Cao 2011] Cao, H.; Pauff, J.; Hille, R. Substrate orientation and the origin of catalytic power in xanthine oxidoreductase (2011), Indian J. Chem., 50, 355-362.
[Okamoto 2010] Okamoto, K.; Kawaguchi, Y.; Eger, B.; Pai, E.; Nishino, T. Crystal structures of urate bound form of xanthine oxidoreductase: Substrate orientation and structure of the key reaction intermediate (2010), J. Am. Chem. Soc., 132, 17080-17083.
[Ishikita 2012] Ishikita, H.; Eger, B.T.; Okamoto, K.; Nishino, T.; Pai, E.F. Protein conformational gating of enzymatic activity in xanthine oxidoreductase (2012), J. Am. Chem. Soc., 134, 999-1009.
[Kalimuthu 2012] Kalimuthu, P.; Leimkuehler, S.; Bernhardt, P.V. Catalytic electrochemistry of xanthine dehydrogenase (2012), J. Phys. Chem. B, 116, 11600-11607.
[Sarauli 2016] Sarauli, D.; Borowski, A.; Peters, K.; Schulz, B.; Fattakhova-Rohlfing, D.; Leimkuehler, S.; Lisdat, F. Investigation of the pH-dependent impact of sulfonated polyaniline on bioelectrocatalytic activity of xanthine dehydrogenase (2016), ACS Catal., 6, 7152-7159 .
[Wang 2017a] Wang, C.; Li, G.; Zhang, C.; Xing, X. Enhanced catalytic properties of novel (alphabetagamma)2 heterohexameric Rhodobacter capsulatus xanthine dehydrogenase by separate expression of the redox domains in Escherichia coli (2017), Biochem. Eng. J., 119, 1-8 .
[Wang 2016] Wang, C.H.; Zhang, C.; Xing, X.H. Xanthine dehydrogenase an old enzyme with new knowledge and prospects (2016), Bioengineered, 7, 395-405 .
[Wang 2017b] Wang, C.H.; Zhang, C.; Xing, X.H. Metabolic engineering of Escherichia coli cell factory for highly active xanthine dehydrogenase production (2017), Biores. Technol., 245, 1782-1789 .
[Reschke 2017] Reschke, S.; Mebs, S.; Sigfridsson-Clauss, K.G.; Kositzki, R.; Leimkuehler, S.; Haumann, M.; Inorg. Chem. 56, 2165-2176 (2017) Protonation and sulfido versus oxo ligation changes at the molybdenum cofactor in xanthine dehydrogenase (XDH) variants studied by X-ray absorption spectroscopy
[Hall 2014] Hall, J.; Reschke, S.; Cao, H.; Leimkuehler, S.; Hille, R. The reductive half-reaction of xanthine dehydrogenase from Rhodobacter capsulatus the role of Glu232 in catalysis (2014), J. Biol. Chem., 289, 32121-32130 .